Organism: Nocardia farcinica (strain IFM 10152)

Sub-pathway: sn-glycerol 3-phosphate from glycerol
Step 1 of 1: Glycerol kinase, gene glpK (NFA_9710), UniProt Q5Z175, EC 2.7.1.30
  glycerol + ATP = sn-glycerol 3-phosphate + ADP + H(+) [RHEA:21644]
  Regulation: Inhibited by fructose 1,6-bisphosphate (FBP).
  Evidence for the pathway: by sequence model

Pathway: glycerol degradation via glycerol kinase pathway (polyol metabolism) in Nocardia farcinica (strain IFM 10152).
